Atrazine
Coturnix coturnix coturnix, Comparative Toxicogenomics Database, MeSH D001280

Atrazine results in increased expression of mRNA:
- ESR1 (PMID 22871608)

Atrazine results in increased expression of protein:
- ESR1 (PMID 22871608)
